# oca2

Organism: Schizosaccharomyces pombe
Source: Gene Ontology annotations (PomBase)

Targets (1):
- cha4 (SPBC1683.13c), transcription factor Cha4: target of protein serine/threonine kinase activity, mutant phenotype, PMID 20404084

Regulator gene: SPCC1020.10, serine/threonine protein kinase Oca2
